Reaction: acetate (MNXM26) + Alcohol (MNXM730842) = Acetic ester (MNXM729088) + H2O (WATER)
Not balanced or not checked.
Compounds:
- acetate (MNXM26; chebi:30089), C2H3O2, charge -1, SMILES CC(=O)[O-]
- Alcohol (MNXM730842; keggC:C00069), H4O*, charge 0, SMILES [H]O[*]([H])([H])[H]
- Acetic ester (MNXM729088; keggC:C01883), C2H3O2*, charge 0, SMILES [*]OC(C)=O
- H2O (WATER; mnx:WATER), H2O, charge 0, SMILES [H]O[H]

The same reaction in each source database:
- KEGG: Acetic ester + H2O <=> Alcohol + Acetate

Names: acetic-ester acetylhydrolase; acetylesterase
EC numbers: 3.1.1.6 (acetylesterase)
Source identifiers: KEGG R00628
MetaNetX MNXR147006
